Rptor: innate immunity interactions
Curated in InnateDB. Organism: Mus musculus.

Complex of 3 interactors (phosphorylation reaction; Eif4ebp2 as enzyme target). in-gel kinase assay, fibroblast, PMID 16798736
Cycs interacts with Rptor (physical association; Cycs dna). chromatin immunoprecipitation assays, embryonic fibroblast cell line, PMID 18046414
Mtor interacts with Rptor (physical association). coimmunoprecipitation, embryonic fibroblast cell line, PMID 17141160; coimmunoprecipitation, fibroblast, PMID 16221682; coimmunoprecipitation, heart, PMID 18851840; coimmunoprecipitation, fibroblast, embryonic fibroblast cell line, PMID 18614546; coimmunoprecipitation, epithelial cell, teratocarcinoma cell line, PMID 18505677; coimmunoprecipitation, embryonic fibroblast cell line, PMID 18439900; coimmunoprecipitation, skeletal muscle myoblast, myoblast cell line, PMID 16760336; coimmunoprecipitation, fibroblast, PMID 18426911; affinity chromatography technology, PMID 20801936; affinity chromatography technology, PMID 18664580; affinity chromatography technology, PMID 18851840
Ywhaz interacts with Rptor (physical association). pull down, embryonic fibroblast cell line, PMID 18439900